cep83 (ZFIN:ZDB-GENE-110321-1)
Organism: Danio rerio
Type: Gene Ontology causal activity model

Annotated activities:
- cep83 acts causally upstream of or within cilium assembly [mutant phenotype: PMID 23530209]